SYN1: pathway-derived functional interactions
Reactome functional interaction network. Organism: Homo sapiens.

- SYN1 is acted on by [expression control] EGR1.
- SYN1 is functionally linked, without direction, to [same complex, shared input] SNAP25, STX1A.
- SYN1 is functionally linked, without direction, to [same complex] BSN, CTBP2, DNAJC5, OTOF, PCLO, RAB3A, SLC17A8, SYP, VAMP2.